Biotin biosynthesis in Xylella fastidiosa (strain Temecula1 / ATCC 700964)

Class: Cofactor biosynthesis

Member: 8-amino-7-oxononanoate synthase, gene bioF (PD_0598), UniProt Q87DT2, EC 2.3.1.47
  6-carboxyhexanoyl-[ACP] + L-alanine + H(+) = (8S)-8-amino-7-oxononanoate + holo-[ACP] + CO2 [RHEA:42288]
  Cofactors: pyridoxal 5'-phosphate
  Evidence for the pathway: by sequence model
Member: Pimeloyl-[acyl-carrier protein] methyl ester esterase, gene bioH (PD_0597), UniProt Q87DT3, EC 3.1.1.85
  6-carboxyhexanoyl-[ACP] methyl ester + H2O = 6-carboxyhexanoyl-[ACP] + methanol + H(+) [RHEA:42700]
  Location: Cytoplasm
  Function: The physiological role of BioH is to remove the methyl group introduced by BioC when the pimeloyl moiety is complete. It allows to synthesize pimeloyl-ACP via the fatty acid synthetic pathway through the hydrolysis of the ester bonds of pimeloyl-ACP esters.
  Evidence for the pathway: by sequence model

Sub-pathway: biotin from 7,8-diaminononanoate
Step 1 of 2: ATP-dependent dethiobiotin synthetase BioD, gene bioD (PD_1494), UniProt Q87BG0, EC 6.3.3.3
  (7R,8S)-7,8-diammoniononanoate + CO2 + ATP = (4R,5S)-dethiobiotin + ADP + phosphate + 3 H(+) [RHEA:15805]
  Cofactors: Mg(2+)
  Location: Cytoplasm
  Evidence for the pathway: by sequence model
Step 2 of 2: Biotin synthase, gene bioB (PD_0043), UniProt Q87F85, EC 2.8.1.6
  (4R,5S)-dethiobiotin + (sulfur carrier)-SH + 2 reduced [2Fe-2S]-[ferredoxin] + 2 S-adenosyl-L-methionine = (sulfur carrier)-H + biotin + 2 5'-deoxyadenosine + 2 L-methionine + 2 oxidized [2Fe-2S]-[ferredoxin] [RHEA:22060]
  Cofactors: [4Fe-4S] cluster, [2Fe-2S] cluster
  Function: Catalyzes the conversion of dethiobiotin (DTB) to biotin by the insertion of a sulfur atom into dethiobiotin via a radical-based mechanism.
  Evidence for the pathway: by sequence model
